Drug: Dipyrocetyl (INN)
KEGG drug D07290

[Properties]
  Formula: C11H10O6
  Exact mass: 238.0477
  Mol weight: 238.19

[Efficacy]
  Analgesic

[Class]
  Anti-inflammatory
  DG01504  Nonsteroidal anti-inflammatory drug (NSAID)
  DG01909  Anti-inflammatory drug, salicylic acid derivatives

[Classification]
  Anatomical Therapeutic Chemical (ATC) classification > N NERVOUS SYSTEM > N02 ANALGESICS > N02B OTHER ANALGESICS AND ANTIPYRETICS > N02BA Salicylic acid and derivatives > N02BA09 Dipyrocetyl
  Drug groups > Anti-inflammatory > DG01504  Nonsteroidal anti-inflammatory drug (NSAID) > DG01909  Anti-inflammatory drug, salicylic acid derivatives

[Comment]
  Salicylic acid derivative
  ATC code: N02BA09

[Cross-references]
  CAS: 486-79-3
  PubChem: 51091627
  LigandBox: D07290
  NIKKAJI: J182.232B
